Organism: Homo sapiens

Regulation collected from pathway and interaction resources:
- CDK2 (Cyclin-dependent kinase 2) acts on [this gene product] [BioGRID, DIP, HINT, HPRD, IntAct, Lit-BM-17, PhosphoPoint, SPIKE; PMID 12745075, 11463386, 15530371, 24218572, 25852190, 33961781, 8127873, 8242750, 8242751, 9840943, 7569954, 26186194, 17145710]
- CDK1 (Cyclin-dependent kinase 1) acts on [this gene product] [HINT, HPRD, Lit-BM-17, PhosphoPoint, SPIKE; PMID 24218572, 8127873, 8242750, 26186194]
- CDK3 (Cyclin-dependent kinase 3) acts on [this gene product] [HINT, HPRD, Lit-BM-17, PhosphoPoint, SPIKE; PMID 24218572, 8242750]
- FOXP3 (Forkhead box protein P3) regulates transcription of [this gene product] [HTRIdb; PMID 20554955]
- YBX1 (Y-box-binding protein 1) induces transcription of [this gene product] [TRRUST, DoRothEA confidence D; PMID 20596676]
- Binding partners, no direction known: [this gene product] [HINT, HPRD; PMID 11463386, 8127873, 8242750]; MS4A3 [HPRD, Lit-BM-17; PMID 11781350]

Intercellular roles and location: intracellular, transmembrane
NetPath pathways: Epidermal growth factor receptor (EGFR)

Target: CDKN3
Identifier: Q16667
Protein name: Cyclin-dependent kinase inhibitor 3